RHEA:44156: inositol-phosphate phosphatase

Enzyme classification: EC 3.1.3.25, inositol-phosphate phosphatase
Equation: 1D-myo-inositol 5-phosphate + H2O = myo-inositol + phosphate
Left side:
- 1D-myo-inositol 5-phosphate [1D-myo-inositol 5-phosphate(2−)]: CHEBI:84141; formula C6H11O9P, charge -2; SMILES O=P([O-])([O-])O[C@H]1[C@H](O)[C@@H](O)[C@@H](O)[C@@H](O)[C@@H]1O
- H2O [water]: CHEBI:15377; formula H2O, charge 0; SMILES O
Right side:
- myo-inositol: CHEBI:17268; formula C6H12O6, charge 0; SMILES O[C@H]1[C@H](O)[C@@H](O)[C@H](O)[C@@H](O)[C@H]1O
- phosphate [hydrogenphosphate]: CHEBI:43474; formula HO4P, charge -2; SMILES O=P([O-])([O-])O
Reaction SMILES (left to right): O=P([O-])([O-])O[C@H]1[C@H](O)[C@@H](O)[C@@H](O)[C@@H](O)[C@@H]1O.[H]O[H]>>O[C@H]1[C@H](O)[C@@H](O)[C@H](O)[C@@H](O)[C@H]1O.O=P([O-])([O-])O
Status: approved, chemically balanced.
Gene Ontology function: GO:0052834 inositol monophosphate phosphatase activity
Cross-references: MetaCyc RXN-10953
Specific form of: a myo-inositol phosphate + H2O = myo-inositol + phosphate (RHEA:24056)

Enzymes curated in Swiss-Prot (9 proteins, 7 organisms):
- Homo sapiens (Human): IMPA2, Inositol monophosphatase 2 (O14732; physiological direction left-to-right; experimental; PMID:17068342); IMPA1, Inositol monophosphatase 1 (P29218; physiological direction left-to-right; experimental; PMID:17068342)
- Bos taurus (Bovine): IMPA1, Inositol monophosphatase 1 (P20456; physiological direction left-to-right; by similarity)
- Mus musculus (Mouse): Impa1, Inositol monophosphatase 1 (O55023; physiological direction left-to-right; by similarity); Impa2, Inositol monophosphatase 2 (Q91UZ5; physiological direction left-to-right; by similarity)
- Pongo abelii (Sumatran orangutan) (Pongo pygmaeus abelii): IMPA1, Inositol monophosphatase 1 (Q5R4X0; physiological direction left-to-right; by similarity)
- Rattus norvegicus (Rat): Impa1, Inositol monophosphatase 1 (P97697; physiological direction left-to-right; by similarity)
- Sus scrofa (Pig): IMPA1, Inositol monophosphatase 1 (O77591; physiological direction left-to-right; by similarity)
- Xenopus laevis (African clawed frog): impa1, Inositol monophosphatase 1 (P29219; physiological direction left-to-right; by similarity)

Literature: PMID:2833231, PMID:9322233, PMID:4290245
